4-t-octylphenolmonoethoxylate
organism not stated, Comparative Toxicogenomics Database, MeSH C524470

4-t-octylphenolmonoethoxylate binds to protein:
- ESR1 (PMID 23314706)
